A KEGG ortholog group

Reactions catalysed:
* Heptaprenylglycerol + 2 Acetyl-CoA <=> Diacetylheptaprenylglycerol + 2 CoA (R12701)

Pathways:
* Glycerophospholipid metabolism (map00564)
* Biosynthesis of secondary metabolites (map01110)

This ortholog is heptaprenylglycerol acetyltransferase.
KEGG ortholog K24872
Symbol: yvoF
EC: 2.3.1.-

Genes in model organisms:
* Bacillus subtilis subsp. subtilis 168: yvoF

Cross-references:
* COG: COG0110

References:
* Linde M et al. Identification and Characterization of Heptaprenylglyceryl Phosphate Processing Enzymes in Bacillus subtilis. J Biol Chem 291:14861-70 (2016) doi:10.1074/jbc.M115.711994
